PER1 (period homolog 1 (Drosophila))
Signalling relations curated in SPIKE. Organism: Homo sapiens.

Member of: PERiods (family)
Upstream: SCF-beta-TrCP inhibits (-) PER1 by ubiquitination [Yang 2008, PMID 19106159] [Shirogane 2005, PMID 15917222]
Upstream: NPAS2 activates (+) PER1 by transcription regulation [Yang 2008, PMID 19106159]
Upstream: MECP2 activates (+) PER1 by transcription regulation [Alvarez-Saavedra 2011, PMID 21118894]
Upstream: PAIP2 inhibits (-) PER1 by mrna stability [Alvarez-Saavedra 2011, PMID 21118894]
Upstream: BTG2 inhibits (-) PER1 by mrna stability [Alvarez-Saavedra 2011, PMID 21118894]
Upstream: ATM regulates (effect not stated) PER1 by phosphorylation [Matsuoka 2007, PMID 17525332]
Upstream: CSNK1A1 inhibits (-) PER1 by phosphorylation. Leading to its proteosomal degradation [Hirota 2010, PMID 21179498]
Downstream: PER1 activates (+) the regulation of CHEK2 by ATM by physical interaction, acting on ATM [Kondratov 2007, PMID 17644383]
Interacts with: CSNK1D (IP) [PMID 16189514]; HIF1A (IP) [PMID 16189514]; CHEK2 (IP) [PMID 16678109]; PER3 (IP) [PMID 16189514]; CRY1 (IP) [PMID 16189514]; CSNK1E (IP) [PMID 16189514]; ATM (IP) [PMID 16678109]